# SVIL
Organism: Homo sapiens
Identifier: O95425
Protein name: Supervillin

Regulation collected from pathway and interaction resources:
1. ATM (Serine-protein kinase ATM) acts on SVIL [SPIKE; PMID 17525332]
2. PLK1 (Serine/threonine-protein kinase PLK1) activates SVIL [PhosphoSite, REACH, RLIMS-P, SIGNOR, Sparser, iPTMnet; PMID 23750008]
3. AR (Androgen receptor) regulates transcription of SVIL [HTRIdb; PMID 20610535]
4. ESR1 (Estrogen receptor) regulates transcription of SVIL [HOCOMOCO, HTRIdb, JASPAR, PAZAR, ReMap, DoRothEA confidence B; PMID 18414489]
5. FOXP3 (Forkhead box protein P3) regulates transcription of SVIL [HTRIdb; PMID 20554955]
6. GATA3 (Trans-acting T-cell-specific transcription factor GATA-3) induces transcription of SVIL [DoRothEA-A, HTRI, HTRIdb, PAZAR, ReMap, DoRothEA confidence A; PMID 19559773]
7. Phosphorylation at Ser238 by PLK1 [PhosphoSite, REACH, RLIMS-P, SIGNOR, Sparser; PMID 23750008]
8. Binding partners, no direction known: CFTR [HINT, SPIKE; PMID 17110338, 26618866, 29924966, 17145710]; CTTN [Adhesome, HPRD; PMID 19109420]; FLNA [HINT, HPRD; PMID 20309963, 26496610]; LIMA1 [HINT, HPRD; PMID 20309963, 26496610]; LUC7L2 [HPRD, SPIKE; PMID 16169070]; MYH9 [Adhesome, HPRD; PMID 17925381, 12202484]; NEB [HPRD, Lit-BM-17; PMID 18639526]; TGFB1I1 [Adhesome, HPRD, SPIKE; PMID 11792840, 16713569]

Intercellular roles and location: intracellular, intracellular intercellular related, plasma membrane
NetPath pathways: Androgen receptor (AR)